MNXR179753: ATHEX3/HEXO2 (BETA-HEXOSAMINIDASE 2); beta-N-acetylhexosaminidase/ hexosaminidase/ hydrolase, hydrolyzing O-glycosyl compounds

Reaction: N-acetyl-alpha-D-galactosamine + G08421 = G06780 + H2O
Not balanced or not checked.
Compounds:
- N-acetyl-alpha-D-galactosamine (MNXM1105934; chebi:40356), C8H15NO6, charge 0, SMILES CC(=O)N[C@@H]1[C@@H](O)[C@@H](O)[C@@H](CO)O[C@@H]1O
- G08421 (MNXM9325; keggG:G08421)
- G06780 (MNXM7904; keggG:G06780)
- H2O (WATER; mnx:WATER), H2O, charge 0, SMILES [H]O[H]
EC numbers: 3.2.1.52 (beta-N-acetylhexosaminidase)

The same reaction in each source database:
- ModelSEED rxn31350 (ATHEX3/HEXO2 (BETA-HEXOSAMINIDASE 2); beta-N-acetylhexosaminidase/ hexosaminidase/ hydrolase, hydrolyzing O-glycosyl compounds; ATHEX3/HEXO2 (BETA-HEXOSAMINIDASE 2); R_R07810_c; beta-N-acetylhexosaminidase/ hexosaminidase/ hydrolase, hydrolyzing O-glycosyl compounds): H2O + G06780 = N-Acetyl-D-chondrosamine + G08421
